Mechanical stress sensing and response mechanisms in bone and cartilage metabolism
Effects of Mechanical Stress on Bone and Cartilage Metabolism: How Mechanical Stress Affects Energy Metabolism in Bone and Cartilage Tissues (Our Research Overview): Mini Review. Hideaki Iwata, et al. Int J Mol Sci. 2026 Feb;27(3). PMC12898458, F7

Mechanical stress sensing and response mechanisms in bone and cartilage metabolism. (A) Mechanical stress induces hypertrophic chondrogenesis, osteophyte formation, and increased MMP-13 production via the Gult1–SIRT1–Runx2 pathway in bone and cartilage metabolism. (B) When Glut1 function was inhibited using a Glut1 inhibitor, the expression of SIRT1 and Runx2 in response to mechanical stress was not observed, and changes in cellular activity in response to mechanical stress were also not observed
